GINsim logical model, repository sybila/biodivine-boolean-models: Toll_Pathway_12Jun2013

Publication: PMID 21209287, PMID 10679407, PMID 14685264, PMID 15797509

Toll was initially discovered as an essential component of the pathway that establishes the dorsal, ventral axis of the early Drosophila embryo. If any component in that genetic pathway is missing, no ventral or lateral cell types develop and the resulting embryos lack all mesoderm and the entire nervous system (Anderson et al., 2000). 
Fungal and Gram-positive bacterial infections in Drosophila also stimulate the Toll pathway. 
Activation of Toll leads to recruitment of three cytoplasmic proteins, which are MYD88, Tube and Pelle, to form the signalling complex underneath the cell membrane (Sun et al, 2004). 
Subsequently, through interactions via death domains, assembly of the signalling complex containing MYD88, Tube and Pelle occurs (Sun et al, 2004; Tanji et al, 2005). 
From this complex, signalling proceeds through the phosphorylation and degradation of the Drosophila IkB factor Cactus. In non signaling conditions, Cactus is bound to Dorsal or Dorsal-related immunity factor (DIF), inhibiting their activity and nuclear localization. 
Pelle is the only kinase reported for Cactus phosphorylation. After phosphorylation, nuclear translocation of Dorsal/DIF leads to activation of transcription of several sets of target genes. 
(Tanji et al, 2005; Minakhina et al, 2006; Valanne et al, 2011). 
To reproduce pathway signalling dynamics, we define two initial states corresponding to no signalling conditions (no ligand binding) and to signalling conditions (binding of SPZ to the receptor Toll).


Species
- Pelle: levels 0-1. Pelle is a serine, threonine kinase. Increased local concentration of Pelle might lead to trans-phosphorylation and stimulation of the Pelle kinase activity.  Ativated Pelle acts on cytoplasmic Dorsal, Cactus and DIF protein complexes. Pelle has been shown to auto-phosphorylate himself and to phosphorylate Toll and Tube. (Tanji et al, 2005; Minakhina et al, 2006).
- Cactus: levels 0-1. From the oligomeric MyD88-Tube-Pelle complex, Toll signalling proceeds to the phosphorylation and degradation of the Drosophila IkB factor Cactus. In non signaling conditions, Cactus is bound to Dorsal and/or DIF,  inhibiting their activity and nuclear localization. So, the nuclear translocation of both Dorsal and DIF requires Cactus degradation. To be degraded, Cactus is phosphorylated by Pelle. After signal-induced degradation of Cactus, DIF and Dorsal translocate to the nucleus and activate the expression of antimicrobial peptide genes.  (Tanji et al, 2005; Valanne et al, 2011)
- Necrotic or Serpin: symbol Nec; levels 0-1; fixed. The necrotic (nec) gene encodes a proteinase inhibitor of the serpin family (serine proteinase inhibitor). NEC controls a proteolytic cascade which activates the innate immune response to fungal and Gram+ bacterial  infections. In nec null mutants, the Toll-mediated immune response is constitutively activated (constitutive expression of cleaved SPZ and constitutive expression of Drosomycin), even in the absence of infection,  implying that NEC continually restrains this immune response. (Levashina et al, 1999; Takeda et al, 2003).
- Dorsal: levels 0-1. Threshold levels of Dorsal control the expression of zygotic genes. Dorsal-mediated gene expression represents the transition from maternal to zygotic control of dorsal ventral patterning in the Drosophila embryo. This  asymmetry is transmitted to the embryo through the interaction of two groups of genes. One group is expressed specifically on the ventral side of the follicle cells that surround the oocyte and secrete the egg membranes.  The other group is mainly made up of the genes gastrulation defective, snake and easter, all three encoding serine proteases. The proteases form an activation
- Supernumary limbs: symbol Slmb; levels 0-1; fixed. Supernumary limbs (SLMB) defined a phosphopeptide motif to target proteins for ubiquitination and subsequent proteolysis (ubiquitin-proteasome pathway).  Slmb is an important regulator of several developmental pathways, in particular the Wingless, Hedgehog and Toll pathways.
- Spaetzle: symbol Spz; levels 0-1. Spatzle (SPZ) is synthesized and secreted as an inactive precursor consisting of a prodomain and a C-terminal region (C-106). In DV patterning, SPZ is processed into its active C-106 form by a serine protease cascade including Nudel, Gastrulation Defective, Snake, and Easter. In addition, sulfotransferase Pipe is required independently of the protease cascade to activate Easter. In microbe recognition, SPZ- processing enzyme  (SPE) is responsible for SPZ cleavage.  It has been showed that a truncated SPZ can bind to Toll and activate the Toll pathway, demonstrating that SPZ probably acts as a
- MyD88: levels 0-1. MyD88 and Tube act as adaptor proteins.  The TIR interleukin-1 receptor domain of Toll binds to the TIR domain of MyD88, however, binding occurs only when the receptor is active. MyD88 and Pelle do not come into contact with each other. Instead, two distinct surfaces in the adaptor protein Tube separately bind MyD88 and Pelle.  (Sun et al, 2002; Dunne et al, 2003; Sun et al. 2004)
- target genes: symbol Targets; levels 0-1. The Toll pathway is involved in several developmental processes (dorso-ventral patterning, apoptosis, oogenesis, cardiac development) and in the immune response.
- Tube: levels 0-1. Tube is an adaptor that functions downstream of Toll and upstream of Pelle. Tube recruits the Pelle kinase to the complex formed with toll, thereby increasing the Pelle concentration. (Minakhina et al, 2006)
- Toll: levels 0-1. Drosophila Toll receptor family comprises nine members. Their extracellular domain is composed of leucine-rich repeats (LRRs) flanked by small domains characterised by specific arrangement of cystein residues, whereas the intracytoplasmic domain shows striking similarities with the cytoplasmic tail of the interleukin-1 (IL-1) receptor.  On the one hand, the function of Toll consisted in the regulation of the expression of antimicrobial peptides, which are strongly induced in the fat body in response to septic injury. On the other hand, Toll is involved in the establishment of the dorso-ventral
- Dif: levels 0-1. DIF was identified as a dorsal-related immune responsive gene that does not participate in dorsal ventral patterning. Instead, it mediates an immune response in Drosophila larvae and interacts with Cactus. Dorsal and DIF are redundant in larvae and can form heterodimers. (Weber et al., 2003; Minakhina et al, 2006; Valanne et al, 2011).

Logical rules
- Pelle: level 1 if Tube; otherwise 0
   inputs: Tube (activates)
   PMID 15797509, PMID 17072326
- Cactus: level 1 if not (Pelle and Slmb); otherwise 0
   inputs: Pelle (inhibits), Supernumary limbs (inhibits)
   PMID 17072326, PMID 21209287
- Dorsal: level 1 if not Cactus; otherwise 0
   inputs: Cactus (inhibits)
   PMID 12872120, PMID 21209287
- Spaetzle: level 1 if not Nec; otherwise 0
   inputs: Necrotic or Serpin (inhibits)
   PMID 12872120, PMID 15197269, PMID 14751763
- MyD88: level 1 if Toll; otherwise 0
   inputs: Toll (activates)
   PMID 12351681, PMID 12888566, PMID 14685264
- target genes: level 1 if Dorsal or Dif; otherwise 0
   inputs: Dorsal (activates), Dif (activates)
   PMID 11832242, PMID 23083631, PMID 22902989, PMID 22611248
- Tube: level 1 if MyD88; otherwise 0
   inputs: MyD88 (activates)
   PMID 17072326
- Toll: level 1 if Spz; otherwise 0
   inputs: Spaetzle (activates)
   PMID 9598341, PMID 12888566, PMID 14966134
- Dif: level 1 if not Cactus; otherwise 0
   inputs: Cactus (inhibits)
   PMID 12872120, PMID 21209287